A mathematical model

Compartments: cell (size 1)

Species
- R: initial 4.15e-10
- LR: initial 0
- Rstar: initial 0
- LRstar: initial 0
- RG: initial 0
- LRG: initial 0
- RstarG: initial 0
- LRstarG: initial 0
- G: initial 4.15e-10
- aGDP: initial 4.15e-10
- bg: initial 4.15e-10
- aGTP: initial 0
- bgstar: initial 0
- Ste5: initial 4.15e-10
- bgstarSte5: initial 0
- bgSte5: initial 0
- L: initial 0.0001
- observable: initial 0

Rules and equations
- d(R)/dt = kLm * LR - kLp * L * R + kactm * Rstar - kactp * R + kGm * RG - kGp * R * G
- d(LR)/dt = kLp * L * R - kLm * LR + zetam * kactm * LRstar - zetap * kactp * LR + num * kGm * LRG - nup * kGp * LR * G
- d(Rstar)/dt = kactp * R - kactm * Rstar + zetam * kLm * LRstar - zetap * kLp * L * Rstar + mum * kGm * RstarG - mup * kGp * Rstar * G + kGTPp * RstarG
- d(LRstar)/dt = zetap * kactp * LR - zetam * kactm * LRstar + zetap * kLp * L * Rstar - zetam * kLm * LRstar + mum * num * kGm * LRstarG - mup * nup * kGp * LRstar * G + num * kGTPp * LRstarG
- d(RG)/dt = kGp * R * G - kGm * RG + num * kLm * LRG - nup * kLp * L * RG + mum * kactm * RstarG - mup * kactp * RG
- d(LRG)/dt = nup * kGp * LR * G - num * kGm * LRG + nup * kLp * L * RG - num * kLm * LRG + mum * zetam * kactm * LRstarG - mup * zetap * kactp * LRG
- d(RstarG)/dt = mup * kGp * Rstar * G - mum * kGm * RstarG + zetam * num * kLm * LRstarG - zetap * nup * kLp * L * RstarG + mup * kactp * RG - mum * kactm * RstarG - kGTPp * RstarG
- d(LRstarG)/dt = mup * nup * kGp * LRstar * G - mum * num * kGm * LRstarG + zetap * nup * kLp * L * RstarG - zetam * num * kLm * LRstarG + mup * zetap * kactp * LRG - mum * zetam * kactm * LRstarG - num * kGTPp * LRstarG
- d(G)/dt = kGm * RG - kGp * R * G + num * kGm * LRG - nup * kGp * LR * G + kGRAp * aGDP * bg + kGRAp * aGDP * bgstar - kGRAm * G + mum * kGm * RstarG - mup * kGp * Rstar * G + mum * num * kGm * LRstarG - mup * nup * kGp * LRstar * G
- d(aGDP)/dt = khydp * aGTP - khydm * aGDP + kGRAm * G - kGRAp * aGDP * bg - kGRAp * aGDP * bgstar
- d(bg)/dt = -kGRAp * aGDP * bg + krev * bgstar - kconact * bgstar - kEp2 * Ste5 * bg + kEm2 * bgSte5
- d(aGTP)/dt = khydm * aGDP - khydp * aGTP + kGTPp * RstarG + num * kGTPp * LRstarG
- d(bgstar)/dt = kGRAm * G + kGTPp * RstarG + num * kGTPp * LRstarG - krev * bgstar + kconact * bgstar - kGRAp * aGDP * bgstar - kEp1 * Ste5 * bgstar + kEm1 * bgstarSte5
- d(Ste5)/dt = -kEp1 * Ste5 * bgstar + kEm1 * bgstarSte5 - kEp2 * Ste5 * bg + kEm2 * bgSte5
- d(bgstarSte5)/dt = kEp1 * Ste5 * bgstar - kEm1 * bgstarSte5
- d(bgSte5)/dt = kEp2 * Ste5 * bg - kEm2 * bgSte5
- d(L)/dt = kLm * LR - kLp * L * R + zetam * kLm * LRstar - zetap * kLp * L * Rstar + num * kLm * LRG - nup * kLp * L * RG + zetam * num * kLm * LRstarG - zetap * nup * kLp * L * RstarG
- observable = bgstarSte5

Parameters
kLp = 4e+07; kLm = 0.31; kactp = 1; kactm = 1000; kGp = 1e+08; kGm = 0.1; kGRAp = 7e+08; kGRAm = 0.0013; khydp = 0.0001; khydm = 0.0001; kGTPp = 0.01; nup = 1
num = 1; zetap = 1000; zetam = 1; mup = 1; mum = 1; kconact = 1e-10; krev = 1e-10; kEp1 = 1000; kEp2 = 1e+09; kEm1 = 1; kEm2 = 1

This is Shaw 2018 - Yeast GPCR Ternary Complex Model (BioModels MODEL1901300001).



SBML model exported from PottersWheel on 2019-01-17 12:49:15.
This model was created via Matlab and automatically converted to SBML.